Pharmacological Modulation of Nrf2/HO-1 Signaling Pathway as a Therapeutic Target of Parkinson’s Disease
Pharmacological Modulation of Nrf2/HO-1 Signaling Pathway as a Therapeutic Target of Parkinson’s Disease. Yumin Wang, et al. Front Pharmacol. 2021;12:757161. PMC8650509, F4

Activation of the NADPH oxidase family members. Several components and domains make up the transmembrane-active enzyme complexes of NADPH oxidase isoforms. NOX1-5 and DUOX1/DUOX2 are shown. Upon activation, an electron will be transferred from NADPH to O2 to form superoxide. NOX4-generated superoxide undergoes rapid conversion into hydrogen peroxide, which mediates many of its downstream effects. NOX5 and the DUOX enzymes are sensitive to cellular Ca2+ concentrations.

Text mining of the figure suggests these Homo sapiens genes: NOX4, NOX5, NOX1, NOXA1, NOXO1, DUOXA1, DUOX1, NOX3, DUOXA2, DUOX2
Text mining of the figure suggests these Mus musculus genes: Nox4, Rac1, Nox1, Noxa1, Noxo1, Duoxa1, Duox1, Nox3, Duoxa2, Duox2
